Lipid metabolism: steps and enzymes across species

Class: Lipid metabolism. Curated in 18 organisms.

Members:
- L-ornithine N(alpha)-acyltransferase (EC 2.3.2.30), 5 proteins: a (3R)-hydroxyacyl-[ACP] + L-ornithine = a lyso-ornithine lipid + holo-[ACP] + H(+)
- Lyso-ornithine lipid O-acyltransferase (EC 2.3.1.270), 3 proteins: a lyso-ornithine lipid + a fatty acyl-[ACP] = an N(2)-[(3R)-3-(acyloxy)acyl]-L-ornithine lipid + holo-[ACP]
- Lyso-glycine lipid O-acyltransferase (EC 2.3.1.-), 2 proteins: a lyso-glycine lipid + a fatty acyl-[ACP] = a glycine lipid + holo-[ACP]; N-[(3R)-3-hydroxyhexadecanoyl]-glycine + hexadecanoyl-[ACP] = N-[(3R)-3-(hexadecanoyloxy)hexadecanoyl]-glycine + holo-[ACP]
- Glycine N(alpha)-acyltransferase (EC 2.3.2.-), 2 proteins: a (3R)-hydroxyacyl-[ACP] + glycine = a lyso-glycine lipid + holo-[ACP] + H(+); (3R)-hydroxyhexadecanoyl-[ACP] + glycine = N-[(3R)-3-hydroxyhexadecanoyl]-glycine + holo-[ACP] + H(+)
- Cysteate synthase (EC 2.5.1.76), 1 protein: O-phospho-L-serine + sulfite + H(+) = L-cysteate + phosphate
- Cysteate-C-fatty acyltransferase (EC 2.3.1.-), 1 protein: isopentadecanoyl-CoA + L-cysteate + H(+) = 3-oxocapnine + CO2 + CoA
- NADPH-dependent 3-dehydrocapnine reductase (EC 1.1.1.-), 1 protein: 3-oxocapnine + NADPH + H(+) = capnine + NADP(+)
- Epoxide hydrolase 1 (EC 3.3.2.10), 1 protein: an epoxide + H2O = an ethanediol; 8,9-epoxy-(5Z,11Z,14Z)-eicosatrienoate + H2O = 8,9-dihydroxy-(5Z,11Z,14Z)-eicosatrienoate; 11,12-epoxy-(5Z,8Z,14Z)-eicosatrienoate + H2O = 11,12-dihydroxy-(5Z,8Z,14Z)-eicosatrienoate; 14,15-epoxy-(5Z,8Z,11Z)-eicosatrienoate + H2O = 14,15-dihydroxy-(5Z,8Z,11Z)-eicosatrienoate; 12,13-epoxy-(9Z)-octadecenoate + H2O = 12,13-dihydroxy-(9Z)-octadecenoate; 9,10-epoxy-(12Z)-octadecenoate + H2O = 9,10-dihydroxy-(12Z)-octadecenoate
- Epoxide hydrolase 2 (EC 3.3.2.10), 1 protein: an epoxide + H2O = an ethanediol
- Dehydrodolichyl diphosphate synthase complex subunit DHDDS (EC 2.5.1.87), 1 protein: n isopentenyl diphosphate + (2E,6E)-farnesyl diphosphate = a di-trans,poly-cis-polyprenyl diphosphate + n diphosphate
- Glycine N-acyltransferase-like protein 3 (EC 2.3.1.13), 1 protein: an acyl-CoA + glycine = an N-acylglycine + CoA + H(+); (9Z)-octadecenoyl-CoA + glycine = N-(9Z-octadecenoyl)glycine + CoA + H(+); hexadecanoyl-CoA + glycine = N-hexadecanoylglycine + CoA + H(+)
- Dehydrodolichyl diphosphate synthase complex subunit NUS1 (EC 2.5.1.87), 1 protein: n isopentenyl diphosphate + (2E,6E)-farnesyl diphosphate = a di-trans,poly-cis-polyprenyl diphosphate + n diphosphate
- Dehydrodolichyl diphosphate synthase complex subunit Dhdds (EC 2.5.1.87), 1 protein: n isopentenyl diphosphate + (2E,6E)-farnesyl diphosphate = a di-trans,poly-cis-polyprenyl diphosphate + n diphosphate
- Glycine-N-acyltransferase-like protein 3 (EC 2.3.1.13), 1 protein: an acyl-CoA + glycine = an N-acylglycine + CoA + H(+); (9Z)-octadecenoyl-CoA + glycine = N-(9Z-octadecenoyl)glycine + CoA + H(+); hexadecanoyl-CoA + glycine = N-hexadecanoylglycine + CoA + H(+)
- Dehydrodolichyl diphosphate synthase complex subunit Nus1 (EC 2.5.1.87), 1 protein: n isopentenyl diphosphate + (2E,6E)-farnesyl diphosphate = a di-trans,poly-cis-polyprenyl diphosphate + n diphosphate
- Arylalkylamine N-acetyltransferase-like 2 (EC 2.3.1.87, 2.3.2.-), 1 protein: a 2-arylethylamine + acetyl-CoA = an N-acetyl-2-arylethylamine + CoA + H(+); serotonin + acetyl-CoA = N-acetylserotonin + CoA + H(+); serotonin + butanoyl-CoA = N-butanoylserotonin + CoA + H(+); serotonin + hexadecanoyl-CoA = N-hexadecanoyl-serotonin + CoA + H(+); serotonin + octadecanoyl-CoA = N-octadecanoyl-serotonin + CoA + H(+); serotonin + (9Z)-octadecenoyl-CoA = N-(9Z-octadecenoyl)-serotonin + CoA + H(+); serotonin + (5Z,8Z,11Z,14Z)-eicosatetraenoyl-CoA = N-[(5Z,8Z,11Z,14Z)-eicosatetraenoyl]-serotonin + CoA + H(+); dopamine + acetyl-CoA = N-acetyldopamine + CoA + H(+); dopamine + hexadecanoyl-CoA = N-hexadecanoyl-dopamine + CoA + H(+); dopamine + (9Z)-octadecenoyl-CoA = N-(9Z-octadecanoyl)-dopamine + CoA + H(+); tyramine + acetyl-CoA = N-acetyltyramine + CoA + H(+); tyramine + butanoyl-CoA = N-butanoyltyramine + CoA + H(+); octopamine + acetyl-CoA = N-acetyloctopamine + CoA + H(+); 5-methoxytryptamine + acetyl-CoA = melatonin + CoA + H(+); 2-phenylethylamine + acetyl-CoA = N-(2-phenylethyl)acetamide + CoA + H(+); tryptamine + acetyl-CoA = N-acetyltryptamine + CoA + H(+)
- Fatty acid 13-hydroperoxide lyase, chloroplastic (EC 4.2.99.-), 1 protein: (13S)-hydroperoxy-(9Z,11E,15Z)-octadecatrienoate = (9Z,11E)-12-(1'-hydroxy-3'Z-hexenyloxy)-dodecadienoate
- Lyso-ornithine lipid O-acyltransferase (EC 2.3.1.270, 2.3.1.n4), 1 protein: a lyso-ornithine lipid + a fatty acyl-[ACP] = an N(2)-[(3R)-3-(acyloxy)acyl]-L-ornithine lipid + holo-[ACP]; a fatty acyl-[ACP] + a 1-acyl-sn-glycero-3-phosphate = a 1,2-diacyl-sn-glycero-3-phosphate + holo-[ACP]
- Ornithine lipid ester-linked acyl 2-hydroxylase (EC 1.14.11.58), 1 protein: an N(2)-[(3R)-3-(2-saturated-acyloxy)acyl]-L-ornithine lipid + 2-oxoglutarate + O2 = a 2-hydroxyornithine lipid + succinate + CO2
- Ornithine lipid hydroxylase OlsE (EC 1.-.-.-), 1 protein
- Alkaline ceramidase TOD1 (EC 3.5.1.23), 1 protein: an N-acylsphing-4-enine + H2O = sphing-4-enine + a fatty acid
- Wax ester synthase/diacylglycerol acyltransferase 1 (EC 2.3.1.20, 2.3.1.75), 1 protein: a long chain fatty alcohol + a fatty acyl-CoA = a long-chain alcohol wax ester + CoA; an acyl-CoA + a 1,2-diacyl-sn-glycerol = a triacyl-sn-glycerol + CoA
- Wax ester synthase/diacylglycerol acyltransferase 10 (EC 2.3.1.20, 2.3.1.75), 1 protein: an acyl-CoA + a 1,2-diacyl-sn-glycerol = a triacyl-sn-glycerol + CoA; a long chain fatty alcohol + a fatty acyl-CoA = a long-chain alcohol wax ester + CoA
- Wax ester synthase/diacylglycerol acyltransferase 11 (EC 2.3.1.20, 2.3.1.75), 1 protein: an acyl-CoA + a 1,2-diacyl-sn-glycerol = a triacyl-sn-glycerol + CoA; a long chain fatty alcohol + a fatty acyl-CoA = a long-chain alcohol wax ester + CoA
- Wax ester synthase/diacylglycerol acyltransferase 2 (EC 2.3.1.20, 2.3.1.75), 1 protein: an acyl-CoA + a 1,2-diacyl-sn-glycerol = a triacyl-sn-glycerol + CoA; a long chain fatty alcohol + a fatty acyl-CoA = a long-chain alcohol wax ester + CoA
- Wax ester synthase/diacylglycerol acyltransferase 3 (EC 2.3.1.20, 2.3.1.75), 1 protein: an acyl-CoA + a 1,2-diacyl-sn-glycerol = a triacyl-sn-glycerol + CoA; a long chain fatty alcohol + a fatty acyl-CoA = a long-chain alcohol wax ester + CoA
- Wax ester synthase/diacylglycerol acyltransferase 4 (EC 2.3.1.20, 2.3.1.75), 1 protein: an acyl-CoA + a 1,2-diacyl-sn-glycerol = a triacyl-sn-glycerol + CoA; a long chain fatty alcohol + a fatty acyl-CoA = a long-chain alcohol wax ester + CoA
- Wax ester synthase/diacylglycerol acyltransferase 5 (EC 2.3.1.20, 2.3.1.75), 1 protein: a long chain fatty alcohol + a fatty acyl-CoA = a long-chain alcohol wax ester + CoA; an acyl-CoA + a 1,2-diacyl-sn-glycerol = a triacyl-sn-glycerol + CoA
- Wax ester synthase/diacylglycerol acyltransferase 6 (EC 2.3.1.20, 2.3.1.75), 1 protein: an acyl-CoA + a 1,2-diacyl-sn-glycerol = a triacyl-sn-glycerol + CoA; a long chain fatty alcohol + a fatty acyl-CoA = a long-chain alcohol wax ester + CoA
- Wax ester synthase/diacylglycerol acyltransferase 7 (EC 2.3.1.20, 2.3.1.75), 1 protein: an acyl-CoA + a 1,2-diacyl-sn-glycerol = a triacyl-sn-glycerol + CoA; a long chain fatty alcohol + a fatty acyl-CoA = a long-chain alcohol wax ester + CoA
- Wax ester synthase/diacylglycerol acyltransferase 8 (EC 2.3.1.20, 2.3.1.75), 1 protein: an acyl-CoA + a 1,2-diacyl-sn-glycerol = a triacyl-sn-glycerol + CoA; a long chain fatty alcohol + a fatty acyl-CoA = a long-chain alcohol wax ester + CoA
- Wax ester synthase/diacylglycerol acyltransferase 9 (EC 2.3.1.20, 2.3.1.75), 1 protein: an acyl-CoA + a 1,2-diacyl-sn-glycerol = a triacyl-sn-glycerol + CoA; a long chain fatty alcohol + a fatty acyl-CoA = a long-chain alcohol wax ester + CoA
- Di-trans,poly-cis-undecaprenyl-diphosphate synthase (EC 2.5.1.31), 1 protein: 8 isopentenyl diphosphate + (2E,6E)-farnesyl diphosphate = di-trans,octa-cis-undecaprenyl diphosphate + 8 diphosphate
- Medium-chain-alcohol O-fatty-acyltransferase (EC 2.3.1.332), 1 protein: a medium-chain primary fatty alcohol + a fatty acyl-CoA = a medium-chain alcohol wax ester + CoA; decan-1-ol + hexadecanoyl-CoA = decyl hexadecanoate + CoA; octan-1-ol + hexadecanoyl-CoA = octyl hexadecanoate + CoA; tetradecan-1-ol + hexadecanoyl-CoA = tetradecyl hexadecanoate + CoA
